Organism: Aspergillus terreus NIH2624
Core enzymes: NR-PKS

Genes, in cluster order
- terG (ATEG_00138; EAU38784.1): major facilitator superfamily transporter TerG
- terR (ATEG_00139; EAU38785.1): transcription factor TerR
- terF (ATEG_00140; EAU38786.1): Kelch-like protein TerF
- terE (ATEG_00141; EAU38787.1): laccase TerE
- terD (ATEG_00142; EAU38788.1): FAD-dependent monooxygenase TerD
- terC (ATEG_00143; EAU38789.1): FAD-dependent monooxygenase TerC
- terB (ATEG_00144; EAU38790.1): polyketide synthase-like enzyme TerB
- terA (ATEG_00145; EAU38791.1): polyketide synthase TerA

References: PMID 24816227, doi:10.1016/j.chembiol.2014.03.010

The cluster makes terrein (FunBGCs FBGC00228).